MNXR202425: reaction in the MetaNetX namespace

Reaction: 2 PMF [side 1] + an L-amino acid tripeptide [side 1] = 2 PMF [side 2] + an L-amino acid tripeptide [side 2]
Mass and charge balanced. Transport between compartments.
Compounds:
- PMF (MNXM01; mnx:PMF), H, charge 1, SMILES [H+]
- an L-amino acid tripeptide (MNXM1133228; chebi:155837), C6H8N3O4*3, charge 0, SMILES [*][C@H]([NH3+])C(=O)N[C@@H]([*])C(=O)N[C@@H]([*])C(=O)[O-]

The same reaction in each source database:
- Rhea 76187: an L-amino acid tripeptide(out) + 2 H(+)(out) = an L-amino acid tripeptide(in) + 2 H(+)(in)
